Astn2 (MGI:MGI:1889277)
GO-CAM causal activity model. Organism: Mus musculus.

Annotated activities:
- Astn2 acts causally upstream of or within establishment of body hair planar orientation [genetic interaction: PMID 26418459]
- Astn2 acts causally upstream of or within negative regulation of protein localization to cell surface [direct assay: PMID 20573900]
- Astn2 has protein binding; input Astn1 [physical interaction: PMID 20573900]
Other statements:
- Astn2 (located in cell pole) [direct assay: PMID 20573900]
- Astn2 (located in endosome) [direct assay: PMID 20573900]
- Astn2 (located in membrane) [direct assay: PMID 20573900]